MNXR201509: reaction in the MetaNetX namespace

Reaction: S-adenosyl-L-homocysteine (MNXM1102167) + H(+) (MNXM1) + 1,2-di-(9Z,12Z,15Z-octadecatrienoyl)-sn-glycero-3-phosphocholine (MNXM9575) = S-adenosyl-L-methionine (MNXM1363767) + 1,2-di-(9Z,12Z,15Z-octadecatrienoyl)-sn-glycero-3-phospho-N,N-dimethylethanolamine (MNXM1376843)
Mass and charge balanced.
Compounds:
- S-adenosyl-L-homocysteine (MNXM1102167; chebi:57856), C14H20N6O5S, charge 0, SMILES NC1=NC=NC2=C1N=CN2[C@@H]1O[C@H](CSCC[C@H]([NH3+])C(=O)[O-])[C@@H](O)[C@H]1O
- H(+) (MNXM1; mnx:PROTON), H, charge 1, SMILES [H+]
- 1,2-di-(9Z,12Z,15Z-octadecatrienoyl)-sn-glycero-3-phosphocholine (MNXM9575; chebi:86161), C44H76NO8P, charge 0, SMILES CC/C=C\C/C=C\C/C=C\CCCCCCCC(=O)OC[C@H](COP(=O)([O-])OCC[N+](C)(C)C)OC(=O)CCCCCCC/C=C\C/C=C\C/C=C\CC
- S-adenosyl-L-methionine (MNXM1363767; chebi:59789), C15H23N6O5S, charge 1, SMILES C[S+](CC[C@H]([NH3+])C(=O)[O-])C[C@H]1O[C@@H](N2C=NC3=C2N=CN=C3N)[C@H](O)[C@@H]1O
- 1,2-di-(9Z,12Z,15Z-octadecatrienoyl)-sn-glycero-3-phospho-N,N-dimethylethanolamine (MNXM1376843; chebi:189860), C43H74NO8P, charge 0, SMILES CC/C=C\C/C=C\C/C=C\CCCCCCCC(=O)OC[C@H](COP(=O)([O-])OCC[NH+](C)C)OC(=O)CCCCCCC/C=C\C/C=C\C/C=C\CC

The same reaction in each source database:
- Rhea 70759: 1,2-di-(9Z,12Z,15Z-octadecatrienoyl)-sn-glycero-3-phospho-N,N-dimethylethanolamine + S-adenosyl-L-methionine = 1,2-di-(9Z,12Z,15Z-octadecatrienoyl)-sn-glycero-3-phosphocholine + S-adenosyl-L-homocysteine + H(+)
